Organism: Homo sapiens

Receptors in cell-cell communication lists:
- NOTCH1 (Neurogenic locus notch homolog protein 1): listed by ConnectomeDB2025, LIANA consensus, NicheNet v2, connectomeDB2020; plasma membrane ligand; inferred from the human pair; PMID 15082708
- PTPRG (Receptor-type tyrosine-protein phosphatase gamma): listed by Cellinker (via LIANA), ConnectomeDB2025, LIANA consensus, NicheNet v2; inferred from the human pair; PMID 20133774

Ligand: CNTN6
Protein name: Contactin-6